Fever and the thermal regulation of immunity: the immune system feels the heat
Fever and the thermal regulation of immunity: the immune system feels the heat. Sharon S. Evans, et al. Nat Rev Immunol. ;15(6):335-349. PMC4786079, F1

The recognition of damage-associated molecular patterns (DAMPs) or pathogen-associated molecular patterns (PAMPs), such as lipopolysaccharide (LPS), by Toll-like receptors (TLRs) and other pattern recognition receptors drives the activation of dendritic cells (DCs) and macrophages. These innate immune cells release prostaglandin E2 (PGE2) as well as pyrogenic cytokines (namely, interleukin-1 (IL-1) IL-6, and tumour necrosis factor (TNF)) that act systemically to induce fever. IL-6 operates downstream of IL-1 in the median preoptic nucleus region within the hypothalamus to induce the synthesis of cyclooxygenase 2 (COX2), the enzyme responsible for production of additional PGE2., PGE2 is considered the major pyrogenic mediator of fever.– Receptor activator of NF-κB (RANK) expressed by astrocytes also acts via the COX2–PGE2 pathway to induce fever. However, it is not known whether this pathway parallels the IL-6 response or if the IL-6 and RANKL pathways converge, potentially via IL-6 regulation of RANKL expression in vascular endothelial cells in the hypothalamus. Neurons expressing PGE2 receptor 3 (EP3) trigger the sympathetic nervous system to trigger norepinephrine release, which elevates body temperature by increasing thermogenesis in brown adipose tissue as well as by inducing vasoconstriction to prevent passive heat loss.,,,, Additionally, acetylcholine contributes to fever by stimulating muscle myocytes to induce shivering.

Candidate Mus musculus genes, from OCR of the figure and alias matching: Tlr4, Tnf, Loca1
